MNXR162791: Alternative Route for Formation of Succinylacetone, from Maleylacetoacetate

Reaction: NADH (MNXM10) + 4-maleylacetoacetate (MNXM1372022) + 3 H(+) (MNXM1) = 3,5-dioxooctanedioic acid (MNXM482097) + NAD(+) (MNXM8)
Mass and charge balanced.

The same reaction in each source database:
- BiGG SUCACETATALTc (Alternative Route for Formation of Succinylacetone, from Maleylacetoacetate): Nicotinamide adenine dinucleotide + Succinyl-Acetoacetate = H+ + Nicotinamide adenine dinucleotide - reduced + 4 Maleylacetoacetate C8H6O6
- VMH SUCACETATALTc: h + Nicotinamide adenine dinucleotide - reduced + 4-maleylacetoacetate => Nicotinamide adenine dinucleotide + Succinyl-Acetoacetate
